Curated chemical-gene interactions, Comparative Toxicogenomics Database
Organism: Cricetulus griseus

Interactions in context:
- ABCB1 protein results in increased susceptibility to the compound (PMID 21721528)

Compound: NSC73306 (MeSH C511311)
